# (E)-1-(L-Cysteinylglycine-S-yl)-N-hydroxy-2-(1H-indol-3-yl)ethane-1-imine
KEGG compound C21663

[Properties]
Formula: C15H18N4O4S
Exact mass: 350.1049
Mol weight: 350.40

[Reactions]
S-[(E)-N-Hydroxy(indol-3-yl)acetimidoyl]-L-glutathione + H2O <=> (E)-1-(L-Cysteinylglycine-S-yl)-N-hydroxy-2-(1H-indol-3-yl)ethane-1-imine + L-Glutamate (R11793, EC 3.4.19.16)

[Pathways]
Glucosinolate biosynthesis (map00966)
Biosynthesis of secondary metabolites (map01110)

[Cross-references]
PubChem: 350078240
